Organism: Homo sapiens

## Subunits
Actin-like protein 6A (ACTL6A, UniProt O96019). Involved in transcriptional activation and repression of select genes by chromatin remodeling (alteration of DNA-nucleosome topology). Required for maximal ATPase activity of SMARCA4/BRG1/BAF190A and for association of the SMARCA4/BRG1/BAF190A containing remodeling complex BAF with chromatin/nuclear matrix. Belongs to the neural progenitors-specific chromatin remodeling complex (npBAF complex) and is required for the proliferation of neural progenitors. During neural development a switch from a stem/progenitor to a post-mitotic chromatin remodeling mechanism occurs as neurons exit the cell cycle and become committed to their adult state. The transition from proliferating neural stem/progenitor cells to post-mitotic neurons requires a switch in subunit composition of the npBAF and nBAF complexes. As neural progenitors exit mitosis and differentiate into neurons, npBAF complexes which contain ACTL6A/BAF53A and PHF10/BAF45A, are exchanged for homologous alternative ACTL6B/BAF53B and DPF1/BAF45B or DPF3/BAF45C subunits in neuron-specific complexes (nBAF). The npBAF complex is essential for the self-renewal/proliferative capacity of the multipotent neural stem cells. The nBAF complex along with CREST plays a role regulating the activity of genes essential for dendrite growth (By similarity). Component of the NuA4 histone acetyltransferase (HAT) complex which is involved in transcriptional activation of select genes principally by acetylation of nucleosomal histones H4 and H2A. This modification may both alter nucleosome - DNA interactions and promote interaction of the modified histones with other proteins which positively regulate transcription. This complex may be required for the activation of transcriptional programs associated with oncogene and proto-oncogene mediated growth induction, tumor suppressor mediated growth arrest and replicative senescence, apoptosis, and DNA repair. NuA4 may also play a direct role in DNA repair when recruited to sites of DNA damage. Putative core component of the chromatin remodeling INO80 complex which is involved in transcriptional regulation, DNA replication and probably DNA repair.
AT-rich interactive domain-containing protein 1A (ARID1A, UniProt O14497). Involved in transcriptional activation and repression of select genes by chromatin remodeling (alteration of DNA-nucleosome topology). Binds DNA non-specifically. Belongs to the neural progenitors-specific chromatin remodeling complex (npBAF complex) and the neuron-specific chromatin remodeling complex (nBAF complex). During neural development a switch from a stem/progenitor to a post-mitotic chromatin remodeling mechanism occurs as neurons exit the cell cycle and become committed to their adult state. The transition from proliferating neural stem/progenitor cells to post-mitotic neurons requires a switch in subunit composition of the npBAF and nBAF complexes. As neural progenitors exit mitosis and differentiate into neurons, npBAF complexes which contain ACTL6A/BAF53A and PHF10/BAF45A, are exchanged for homologous alternative ACTL6B/BAF53B and DPF1/BAF45B or DPF3/BAF45C subunits in neuron-specific complexes (nBAF). The npBAF complex is essential for the self-renewal/proliferative capacity of the multipotent neural stem cells. The nBAF complex along with CREST plays a role regulating the activity of genes essential for dendrite growth (By similarity).
Protein arginine N-methyltransferase 5 (PRMT5, UniProt O14744), EC 2.1.1.-; 2.1.1.125. Arginine methyltransferase that can both catalyze the formation of omega-N monomethylarginine (MMA) and symmetrical dimethylarginine (sDMA), with a preference for the formation of MMA. Specifically mediates the symmetrical dimethylation of arginine residues in the small nuclear ribonucleoproteins Sm D1 (SNRPD1) and Sm D3 (SNRPD3); such methylation being required for the assembly and biogenesis of snRNP core particles. Methylates SUPT5H. Mono- and dimethylates arginine residues of myelin basic protein (MBP) in vitro. Plays a role in the assembly of snRNP core particles. May play a role in cytokine-activated transduction pathways. Negatively regulates cyclin E1 promoter activity and cellular proliferation. May regulate the SUPT5H transcriptional elongation properties. May be part of a pathway that is connected to a chloride current, possibly through cytoskeletal rearrangement. Methylates histone H2A and H4 'Arg-3' during germ cell development. Methylates histone H3 'Arg-8', which may repress transcription. Methylates the Piwi proteins (PIWIL1, PIWIL2 and PIWIL4), methylation of Piwi proteins being required for the interaction with Tudor domain-containing proteins and subsequent localization to the meiotic nuage. Methylates RPS10. Attenuates EGF signaling through the MAPK1/MAPK3 pathway acting at 2 levels. First, monomethylates EGFR; this enhances EGFR 'Tyr-1197' phosphorylation and PTPN6 recruitment, eventually leading to reduced SOS1 phosphorylation. Second, methylates RAF1 and probably BRAF, hence destabilizing these 2 signaling proteins and reducing their catalytic activity. Required for induction of E-selectin and VCAM-1, on the endothelial cells surface at sites of inflammation. Methylates HOXA9. Methylates and regulates SRGAP2 which is involved in cell migration and differentiation.
Transcription activator BRG1 (SMARCA4, UniProt P51532), EC 3.6.4.-. Transcriptional coactivator cooperating with nuclear hormone receptors to potentiate transcriptional activation. Component of the CREST-BRG1 complex, a multiprotein complex that regulates promoter activation by orchestrating a calcium-dependent release of a repressor complex and a recruitment of an activator complex. In resting neurons, transcription of the c-FOS promoter is inhibited by BRG1-dependent recruitment of a phospho-RB1-HDAC repressor complex. Upon calcium influx, RB1 is dephosphorylated by calcineurin, which leads to release of the repressor complex. At the same time, there is increased recruitment of CREBBP to the promoter by a CREST-dependent mechanism, which leads to transcriptional activation. The CREST-BRG1 complex also binds to the NR2B promoter, and activity-dependent induction of NR2B expression involves a release of HDAC1 and recruitment of CREBBP. Belongs to the neural progenitors-specific chromatin remodeling complex (npBAF complex) and the neuron-specific chromatin remodeling complex (nBAF complex). During neural development a switch from a stem/progenitor to a post-mitotic chromatin remodeling mechanism occurs as neurons exit the cell cycle and become committed to their adult state. The transition from proliferating neural stem/progenitor cells to post-mitotic neurons requires a switch in subunit composition of the npBAF and nBAF complexes. As neural progenitors exit mitosis and differentiate into neurons, npBAF complexes which contain ACTL6A/BAF53A and PHF10/BAF45A, are exchanged for homologous alternative ACTL6B/BAF53B and DPF1/BAF45B or DPF3/BAF45C subunits in neuron-specific complexes (nBAF). The npBAF complex is essential for the self-renewal/proliferative capacity of the multipotent neural stem cells. The nBAF complex along with CREST plays a role regulating the activity of genes essential for dendrite growth. SMARCA4/BAF190A may promote neural stem cell self-renewal/proliferation by enhancing Notch-dependent proliferative signals, while concurrently making the neural stem cell insensitive to SHH-dependent differentiating cues (By similarity). Acts as a corepressor of ZEB1 to regulate E-cadherin transcription and is required for induction of epithelial-mesenchymal transition (EMT) by ZEB1.
SWI/SNF-related matrix-associated actin-dependent regulator of chromatin subfamily B member 1 (SMARCB1, UniProt Q12824). Core component of the BAF (hSWI/SNF) complex. This ATP-dependent chromatin-remodeling complex plays important roles in cell proliferation and differentiation, in cellular antiviral activities and inhibition of tumor formation. The BAF complex is able to create a stable, altered form of chromatin that constrains fewer negative supercoils than normal. This change in supercoiling would be due to the conversion of up to one-half of the nucleosomes on polynucleosomal arrays into asymmetric structures, termed altosomes, each composed of 2 histones octamers. Stimulates in vitro the remodeling activity of SMARCA4/BRG1/BAF190A. Involved in activation of CSF1 promoter. Belongs to the neural progenitors-specific chromatin remodeling complex (npBAF complex) and the neuron-specific chromatin remodeling complex (nBAF complex). During neural development a switch from a stem/progenitor to a post-mitotic chromatin remodeling mechanism occurs as neurons exit the cell cycle and become committed to their adult state. The transition from proliferating neural stem/progenitor cells to post-mitotic neurons requires a switch in subunit composition of the npBAF and nBAF complexes. As neural progenitors exit mitosis and differentiate into neurons, npBAF complexes which contain ACTL6A/BAF53A and PHF10/BAF45A, are exchanged for homologous alternative ACTL6B/BAF53B and DPF1/BAF45B or DPF3/BAF45C subunits in neuron-specific complexes (nBAF). The npBAF complex is essential for the self-renewal/proliferative capacity of the multipotent neural stem cells. The nBAF complex along with CREST plays a role regulating the activity of genes essential for dendrite growth (By similarity). Plays a key role in cell-cycle control and causes cell cycle arrest in G0/G1.
SWI/SNF complex subunit SMARCC1 (SMARCC1, UniProt Q92922). Involved in transcriptional activation and repression of select genes by chromatin remodeling (alteration of DNA-nucleosome topology). May stimulate the ATPase activity of the catalytic subunit of the complex. Belongs to the neural progenitors-specific chromatin remodeling complex (npBAF complex) and the neuron-specific chromatin remodeling complex (nBAF complex). During neural development a switch from a stem/progenitor to a post-mitotic chromatin remodeling mechanism occurs as neurons exit the cell cycle and become committed to their adult state. The transition from proliferating neural stem/progenitor cells to post-mitotic neurons requires a switch in subunit composition of the npBAF and nBAF complexes. As neural progenitors exit mitosis and differentiate into neurons, npBAF complexes which contain ACTL6A/BAF53A and PHF10/BAF45A, are exchanged for homologous alternative ACTL6B/BAF53B and DPF1/BAF45B or DPF3/BAF45C subunits in neuron-specific complexes (nBAF). The npBAF complex is essential for the self-renewal/proliferative capacity of the multipotent neural stem cells. The nBAF complex along with CREST plays a role regulating the activity of genes essential for dendrite growth (By similarity).
SWI/SNF complex subunit SMARCC2 (SMARCC2, UniProt Q8TAQ2). Involved in transcriptional activation and repression of select genes by chromatin remodeling (alteration of DNA-nucleosome topology). Can stimulate the ATPase activity of the catalytic subunit of these complexes. May be required for CoREST dependent repression of neuronal specific gene promoters in non-neuronal cells. Belongs to the neural progenitors-specific chromatin remodeling complex (npBAF complex) and the neuron-specific chromatin remodeling complex (nBAF complex). During neural development a switch from a stem/progenitor to a post-mitotic chromatin remodeling mechanism occurs as neurons exit the cell cycle and become committed to their adult state. The transition from proliferating neural stem/progenitor cells to post-mitotic neurons requires a switch in subunit composition of the npBAF and nBAF complexes. As neural progenitors exit mitosis and differentiate into neurons, npBAF complexes which contain ACTL6A/BAF53A and PHF10/BAF45A, are exchanged for homologous alternative ACTL6B/BAF53B and DPF1/BAF45B or DPF3/BAF45C subunits in neuron-specific complexes (nBAF). The npBAF complex is essential for the self-renewal/proliferative capacity of the multipotent neural stem cells. The nBAF complex along with CREST plays a role regulating the activity of genes essential for dendrite growth (By similarity).

Enzyme or complex: Brg1-associated complex II